Relations of Homo sapiens AK4P1 in Comparative Toxicogenomics Database, through Pathway Commons

AK4P1 is affected by aristolochic acid A [PMID 33212167].